Category: Idiopathic bronchiectasis
Organism: Homo sapiens
Source: DisGeNet, disease

Members (4):
- CFTR, SCNN1A, SCNN1B, SCNN1G